Kinetic measurements of one enzymatic reaction
Homo sapiens: kynurenine---glyoxylate transaminase (EC 2.6.1.63), AADAT (Q8N5Z0). Source: Substrate specificity and structure of human aminoadipate aminotransferase/kynurenine aminotransferase II (PMID 18620547).
  - forward direction; cofactor Pyridoxal phosphate; rate law Michaelis-Menten; recombinant; pH 7.4, 37 °C; concentration(Pyridoxal phosphate) 4e-05 M, kcat/Km(3-Hydroxy-L-kynurenine) 446.7 M^-1 s^-1, kcat 1.702 ± 0.2033 s^-1, Km(3-Hydroxy-L-kynurenine) 0.0038 ± 0.001 M, concentration(3-Hydroxy-L-kynurenine) 0.00047 to 0.03 M, concentration(Glyoxylate) 0.03 M, concentration(unknown compound) 0.04 mg/ml
Rattus norvegicus: kynurenine---glyoxylate transaminase (EC 2.6.1.63), Aadat (Q64602). Source: Cloning and functional expression of a soluble form of kynurenine/alpha- aminoadipate aminotransferase from rat kidney (PMID 7493966).
  - forward direction; tissue kidney; cofactor Pyridoxal phosphate

Reaction: Glyoxylate + 3-Hydroxy-L-kynurenine <-> H2O + Glycine + Xanthurenic acid (SABIO-RK)
MetaNetX Reaction: MNXR132489